CA1 (Homo sapiens): relations recorded in PathBank
The pairs below are inferred automatically from reactions and complexes. Any citations are for those, not for the pair itself.

CA1 catalyses a step that follows the step catalysed by CBS; HPD; MTHFD1; MTHFD2; PCK1.
CA1 catalyses a step that precedes the step catalysed by ACACA [PMID 7574487, 11101628, 11172051, 11676494, 14600151]; CAD [PMID 7574487, 11101628, 11172051, 11676494, 14600151]; HSD17B3; MCCC1; MCCC2; MDH1; ME1; PC; PCCA; PCCB; SOD1; SOD2; SOD3.